MST1R (macrophage stimulating 1 receptor (c-met-related tyrosine kinase))
Signalling relations curated in SPIKE. Organism: Homo sapiens.

Member of: RTKs (family)
Interacts with: CBL [PMID 18273061]; PLXNB1 (IP) [PMID 15184888]; PLXNB3 (IP) [PMID 15184888]; PLXNB2 (IP) [PMID 15184888]